Complex: NLRP1 inflammasome
Species: Homo sapiens
Database: CORUM
Functions: pattern recognition receptor signaling pathway; response to lipopolysaccharide; positive regulation of interleukin-1 beta production; defense response to bacterium; innate immune response; positive regulation of inflammatory response; defense response to virus; canonical inflammasome complex; NLRP1 inflammasome complex; cytokine precursor processing; positive regulation of pyroptotic inflammatory response
Cell line: in vitro
Purification: anti tag coimmunoprecipitation; experimental interaction detection
Reference: PMID 17349957

Subunits (3):
- PYCARD (PYD and CARD domain containing): Apoptosis-associated speck-like protein containing a CARD
- CASP1 (caspase 1): Caspase-1
- NLRP1 (NLR family pyrin domain containing 1): NACHT, LRR and PYD domains-containing protein 1
